Curated model of A. baumannii ATCC 19606 (BioModels MODEL2406250008): ASN transport
Organism: Acinetobacter baumannii ATCC 19606 = CIP 70.34 = JCM 6841
2 reactions and 3 genes.

reaction | equation | compartment | EC | gene rule | PMID
R00482: L-Aspartate ABC transporter | External L-Asparagine [extracellular] + ATP [cytoplasm] -> L-Asparagine [cytoplasm] + ADP [cytoplasm] + Orthophosphate [cytoplasm] | several | - | PROKKA_03274 and PROKKA_03277 | -
R808: L-Asparagine:proton symporter | External L-Asparagine [extracellular] + External H+ [extracellular] -> L-Asparagine [cytoplasm] + H+ [cytoplasm] | several | - | PROKKA_03730 | -